N/A, Gap leads to Reduction, Ca and HCO3 transport to shell gland
Key event relationship 136, AOP-Wiki
Upstream event: N/A, Gap
Downstream event: Reduction, Ca and HCO3 transport to shell gland

Part of:
- Cyclooxygenase inhibition leading reproductive failure (AOP 28)